RHEA:38499: a triacyl-sn-glycerol + H2O = a 2,3-diacyl-sn-glycerol + a fatty acid + H(+)

Participants:
- a triacyl-sn-glycerol [triacyl-sn-glycerol]: CHEBI:64615; formula C6H5O6R3, charge 0; SMILES [1*]C(=O)OC[C@H](COC([3*])=O)OC([2*])=O
- H2O [water]: CHEBI:15377; formula H2O, charge 0; SMILES O
- a 2,3-diacyl-sn-glycerol [2,3-diacyl-sn-glycerol]: CHEBI:75524; formula C5H6O5R2, charge 0; SMILES [1*]C(=O)OC[C@@H](CO)OC([2*])=O
- a fatty acid [fatty acid anion]: CHEBI:28868; formula CO2R, charge -1; SMILES *C(=O)[O-]
- H(+) [hydron]: CHEBI:15378; formula H, charge 1; SMILES [H+]
Reaction SMILES (left to right): [1*]C(=O)OC[C@H](COC([3*])=O)OC([2*])=O.[H]O[H]>>[1*]C(=O)OC[C@@H](CO)OC([2*])=O.*C(=O)[O-].[H+]
Status: approved, chemically balanced.
Gene Ontology function: GO:0004806 triacylglycerol lipase activity
Specific form of: a triacyl-sn-glycerol + H2O = a 1,2-diacylglycerol + a fatty acid + H(+) (RHEA:44864)
General form of 13 reaction(s):
- 1,2,3-tri-(9Z-octadecenoyl)-glycerol + H2O = 2,3-di-(9Z)-octadecenoyl-sn-glycerol + (9Z)-octadecenoate + H(+) (RHEA:38391)
- 1,2,3-tri-(9Z)-hexadecenoylglycerol + H2O = 2,3-di-(9Z)-hexadecenoyl-sn-glycerol + (9Z)-hexadecenoate + H(+) (RHEA:38399)
- 1,2,3-tri-(9Z,12Z)-octadecadienoylglycerol + H2O = 2,3-di-(9Z,12Z)-octadecadienoyl-sn-glycerol + (9Z,12Z)-octadecadienoate + H(+) (RHEA:38407)
- 1,2,3-tri-(9Z,12Z,15Z)-octadecatrienoylglycerol + H2O = 2,3-di-(9Z,12Z,15Z)-octadecatrienoyl-sn-glycerol + (9Z,12Z,15Z)-octadecatrienoate + H(+) (RHEA:38415)
- 1-hexadecanoyl-2,3-di-(9Z)-octadecenoyl-sn-glycerol + H2O = 2,3-di-(9Z)-octadecenoyl-sn-glycerol + hexadecanoate + H(+) (RHEA:38427)
- 1,3-di-(9Z)-octadecenoyl-2-hexadecanoylglycerol + H2O = 2-hexadecanoyl-3-(9Z)-octadecenoyl-sn-glycerol + (9Z)-octadecenoate + H(+) (RHEA:38431)
- 1,2,3-trioctanoylglycerol + H2O = 2,3-dioctanoyl-sn-glycerol + octanoate + H(+) (RHEA:40055)
- trihexanoylglycerol + H2O = 2,3-dihexanoyl-sn-glycerol + hexanoate + H(+) (RHEA:40611)
- tridecanoylglycerol + H2O = 2,3-didecanoyl-sn-glycerol + decanoate + H(+) (RHEA:40615)
- tridodecanoylglycerol + H2O = 2,3-didodecanoyl-sn-glycerol + dodecanoate + H(+) (RHEA:40619)
- tritetradecanoylglycerol + H2O = 2,3-ditetradecanoyl-sn-glycerol + tetradecanoate + H(+) (RHEA:40623)
- trihexadecanoylglycerol + H2O = 2,3-dihexadecanoyl-sn-glycerol + hexadecanoate + H(+) (RHEA:40627)
- trioctadecanoylglycerol + H2O = 2,3-dioctadecanoyl-sn-glycerol + octadecanoate + H(+) (RHEA:40631)

Enzymes curated in Swiss-Prot (4 proteins, 4 organisms):
- Mus musculus (Mouse): Pnpla2, Patatin-like phospholipase domain-containing protein 2 (Q8BJ56; physiological direction left-to-right; experimental; PMID:23066022)
- Bos taurus (Bovine): PNPLA2, Patatin-like phospholipase domain-containing protein 2 (Q2KI18; physiological direction left-to-right; by similarity)
- Homo sapiens (Human): PNPLA2, Patatin-like phospholipase domain-containing protein 2 (Q96AD5; physiological direction left-to-right; by similarity)
- Rattus norvegicus (Rat): Pnpla2, Patatin-like phospholipase domain-containing protein 2 (P0C548; physiological direction left-to-right; by similarity)

Literature: PMID:23066022, PMID:2243091
